T cell receptor
Organism: Homo sapiens
Source: UniProt keyword, keyword

Members (134):
TRAC, TRAJ3, TRAV1-1, TRAV1-2, TRAV10, TRAV12-1, TRAV12-2, TRAV12-3, TRAV13-1, TRAV13-2, TRAV14DV4, TRAV16, TRAV17, TRAV18, TRAV19, TRAV2, TRAV20, TRAV21, TRAV22, TRAV23DV6, TRAV24, TRAV25, TRAV26-1, TRAV26-2, TRAV27, TRAV29DV5, TRAV3, TRAV30, TRAV34, TRAV35, TRAV36DV7, TRAV38-1, TRAV38-2DV8, TRAV39, TRAV4, TRAV40, TRAV41, TRAV5, TRAV6, TRAV7, TRAV8-1, TRAV8-2, TRAV8-3, TRAV8-4, TRAV8-6, TRAV9-1, TRAV9-2, TRBC1, TRBC2, TRBD1
TRBJ1-1, TRBJ1-2, TRBJ1-3, TRBJ1-4, TRBJ1-5, TRBJ1-6, TRBJ2-1, TRBJ2-2, TRBJ2-3, TRBJ2-4, TRBJ2-5, TRBJ2-6, TRBJ2-7, TRBV10-1, TRBV10-2, TRBV10-3, TRBV11-1, TRBV11-2, TRBV11-3, TRBV12-3, TRBV12-4, TRBV12-5, TRBV13, TRBV14, TRBV16, TRBV17, TRBV18, TRBV19, TRBV2, TRBV20-1, TRBV23-1, TRBV24-1, TRBV25-1, TRBV27, TRBV28, TRBV29-1, TRBV3-1, TRBV30, TRBV4-1, TRBV4-2, TRBV4-3, TRBV5-1, TRBV5-3, TRBV5-4, TRBV5-5, TRBV5-6, TRBV5-7, TRBV5-8, TRBV6-1, TRBV6-2
TRBV6-3, TRBV6-4, TRBV6-5, TRBV6-6, TRBV6-7, TRBV6-8, TRBV6-9, TRBV7-1, TRBV7-2, TRBV7-3, TRBV7-4, TRBV7-6, TRBV7-7, TRBV7-8, TRBV7-9, TRBV9, TRDC, TRDD1, TRDJ1, TRDV1, TRDV2, TRDV3, TRGC1, TRGC2, TRGJ1, TRGV1, TRGV10, TRGV11, TRGV2, TRGV3, TRGV4, TRGV5, TRGV8, TRGV9